One subsystem of Casini2022 - genome scale metabolic model (iMTD22IC) of Methanothermobacter thermautotrophicus Delta H (BioModels MODEL2211290001), a genome-scale metabolic model of Methanothermobacter thermautotrophicus str. Delta H: 8 reactions and 7 genes.

1. AroA': fructose-bisphosphate aldolase, EC 2.2.1.11
   D-Fructose 1,6-bisphosphate, beta-D-Fructose 1,6-bisphosphate + Methylglyoxal, Pyruvaldehyde, 2-Oxopropanal <-> D-Glyceraldehyde 3-phosphate, Glyceraldehyde 3-phosphate + 6-Deoxy-5-ketofructose 1-phosphate  (cytosol)
   Genes: ISG35_02660
   KEGG R10049

2. AroA': 2-amino-3,7-dideoxy-D-threo-hept-6-ulosonate synthase, EC 2.2.1.10
   6-Deoxy-5-ketofructose 1-phosphate + L-Aspartate 4-semialdehyde <-> 3,7-dideoxy-D-threo-hepto-2-amino-6-ulosonate, ADTH, 2-amino-3,7-dideoxy-D-threo-hept-6-ulosonate (ADH) + hydroxypyruvaldehyde phosphate, 2,3-dioxopropyl dihydrogen phosphate  (cytosol)
   Genes: ISG35_02660
   KEGG R08568

3. AroB': 3-dehydroquinate synthase, EC 1.4.1.24
   3,7-dideoxy-D-threo-hepto-2-amino-6-ulosonate, ADTH, 2-amino-3,7-dideoxy-D-threo-hept-6-ulosonate (ADH) + H2O + NAD+ <-> 3-Dehydroquinate + Ammonia + NADH + Intracellular proton, H+_c  (cytosol)
   Genes: ISG35_02665
   KEGG R08569

4. AroD: 3-dehydroquinate dehydratase, irreversible, EC 4.2.1.10
   3-Dehydroquinate <-> 3-Dehydroshikimate + H2O  (cytosol)
   Genes: ISG35_02610
   KEGG R03084

5. AroE: Shikimate dehydrogenase, EC 1.1.1.25
   3-Dehydroshikimate + Intracellular proton, H+_c + NADPH <-> NADP+, coenzyme II + Shikimate  (cytosol)
   Genes: ISG35_01100
   KEGG R02413

6. AroK: Shikimate kinase, EC 2.7.1.71
   ATP + Shikimate -> ADP + Intracellular proton, H+_c + Shikimate 5-phosphate  (cytosol)
   Genes: ISG35_03770
   KEGG R02412

7. AroA: 3-phosphoshikimate 1-carboxyvinyltransferase, EC 2.5.1.9
   Phosphoenolpyruvate, PEP + Shikimate 5-phosphate <-> 5-O-(1-Carboxyvinyl)-3-phosphoshikimate, 5-enolpyruvoyl-shikimate 3-phosphate + Phosphate  (cytosol)
   Genes: ISG35_03575
   KEGG R03460

8. AroC: Chorismate synthase, EC 4.2.3.5
   5-O-(1-Carboxyvinyl)-3-phosphoshikimate, 5-enolpyruvoyl-shikimate 3-phosphate -> Chorismate + Phosphate  (cytosol)
   Genes: ISG35_03490
   KEGG R01714

Genes: ISG35_02660, ISG35_02665, ISG35_02610, ISG35_01100, ISG35_03770, ISG35_03575, ISG35_03490

Subsystem: Amino Acids (Phenylalanine, tyrosine and tryptophan), Chorismate biosynthesis II